Text mining of the figure suggests these Homo sapiens genes: MAPK1, MAPK3, TGFB1, LUM

Caption: Schematic figure illustrating the signaling pathway activation with high tidal volume mechanical ventilation. Mechanical stretch-induced cytokine production and EMT were attenuated with lum−/− mice and pharmacologic inhibition of ERK1/2 activity by PD98059. EMT = epithelial-mesenchymal transition; VILI = ventilator-induced lung injury. See and legends for expansion of other abbreviations.
Paper: Lumican Regulates Ventilation-Induced Epithelial-Mesenchymal Transition Through Extracelluar Signal-Regulated Kinase Pathway. Li-Fu Li, et al. Chest. 2013 May;143(5):1252-1260. PMC3653345, F7
Pathway figure: Schematic figure illustrating the signaling pathway activation with high tidal volume mechanical ventilation
